KRINKE_SA-TREATMENT_UNFOLDED-PROTEIN_DN
Arabidopsis thaliana, PlantGSEA

Repressed-Overlap between SA-regulated and unfolded protein response-regulated transcriptomes. (TableS2 PubmedID:17496105)

Salicylic acid (SA) has a central role in defense against pathogen attack. In addition, its role in such diverse processes as germination, flowering, senescence, and thermotolerance acquisition has been documented. However, little is known about the early signaling events triggered by SA. Using Arabidopsis (Arabidopsis thaliana) suspension cells as a model, it was possible to show by in vivo metabolic phospholipid labeling with 33Pi that SA addition induced a rapid and early (in few minutes) decrease in a pool of phosphatidylinositol (PI). This decrease paralleled an increase in PI 4-phosphate and PI 4,5-bisphosphate. These changes could be inhibited by two different inhibitors of type III PI 4-kinases, phenylarsine oxide and 30 ¦ÌM wortmannin; no inhibitory effect was seen with 1 ¦ÌM wortmannin, a concentration inhibiting PI 3-kinases but not PI 4-kinases. We therefore undertook a study of the effects of wortmannin on SA-responsive transcriptomes. Using the Complete Arabidopsis Transcriptome MicroArray chip, we could identify 774 genes differentially expressed upon SA treatment. Strikingly, among these genes, the response to SA of 112 of them was inhibited by 30 ¦ÌM wortmannin, but not by 1 ¦ÌM wortmannin

Authors: Liming Lai and Xijin Ge
Collection: Literature

Genes (135):
- ABCB2 (P-glycoprotein 2)
- AGP4 (arabinogalactan protein 4)
- AIR1 (Auxin-Induced in Root cultures 1)
- AIR3 (Subtilisin-like serine endopeptidase family protein)
- APY2 (apyrase 2)
- ARA12 (Subtilase family protein)
- AT1G04040 (HAD superfamily, subfamily IIIB acid phosphatase)
- AT1G04680 (Pectin lyase-like superfamily protein)
- AT1G05240 (Peroxidase superfamily protein)
- AT1G05250 (Peroxidase superfamily protein)
- AT1G09750 (Eukaryotic aspartyl protease family protein)
- AT1G22690 (Gibberellin-regulated family protein)
- AT1G26850 (S-adenosyl-L-methionine-dependent methyltransferases superfamily protein)
- AT1G54010 (GDSL-like Lipase/Acylhydrolase superfamily protein)
- AT1G61770 (Chaperone DnaJ-domain superfamily protein)
- AT1G62500 (Bifunctional inhibitor/lipid-transfer protein/seed storage 2S albumin superfamily protein)
- AT1G62510 (Bifunctional inhibitor/lipid-transfer protein/seed storage 2S albumin superfamily protein)
- AT1G65270 (ER membrane protein complex subunit-like protein)
- AT1G70160 (zinc finger MYND domain protein)
- AT1G78820 (D-mannose binding lectin protein with Apple-like carbohydrate-binding domain-containing protein)
- AT2G05540 (Glycine-rich protein family)
- AT2G05790 (O-Glycosyl hydrolases family 17 protein)
- AT2G19970 (CAP (Cysteine-rich secretory proteins, Antigen 5, and Pathogenesis-related 1 protein) superfamily protein)
- AT2G20230 (Tetraspanin family protein)
- AT2G24280 (alpha/beta-Hydrolases superfamily protein)
- AT2G25510 (uncharacterized protein)
- AT2G38380 (Peroxidase superfamily protein)
- AT2G38390 (Peroxidase superfamily protein)
- AT2G43610 (Chitinase family protein)
- AT2G43620 (Chitinase family protein)
- AT3G01930 (Major facilitator superfamily protein)
- AT3G16370 (GDSL-like Lipase/Acylhydrolase superfamily protein)
- AT3G32980 (Peroxidase superfamily protein)
- AT3G52500 (Eukaryotic aspartyl protease family protein)
- AT4G01700 (Chitinase family protein)
- AT4G11190 (Disease resistance-responsive (dirigent-like protein) family protein)
- AT4G11320 (Papain family cysteine protease)
- AT4G12510 (Bifunctional inhibitor/lipid-transfer protein/seed storage 2S albumin superfamily protein)
- AT4G12520 (Bifunctional inhibitor/lipid-transfer protein/seed storage 2S albumin superfamily protein)
- AT4G12545 (Bifunctional inhibitor/lipid-transfer protein/seed storage 2S albumin superfamily protein)
- AT4G15160 (Bifunctional inhibitor/lipid-transfer protein/seed storage 2S albumin superfamily protein)
- AT4G16260 (Glycosyl hydrolase superfamily protein)
- AT4G19410 (Pectinacetylesterase family protein)
- AT4G21620 (glycine-rich protein)
- AT4G23820 (Pectin lyase-like superfamily protein)
- AT4G30170 (Peroxidase family protein)
- AT4G32460 (choice-of-anchor C domain protein, putative (Protein of unknown function, DUF642))
- AT4G38840 (SAUR-like auxin-responsive protein family)
- AT5G11720 (Glycosyl hydrolases family 31 protein)
- AT5G17820 (Peroxidase superfamily protein)
- AT5G44380 (FAD-binding Berberine family protein)
- AT5G46890 (Bifunctional inhibitor/lipid-transfer protein/seed storage 2S albumin superfamily protein)
- AT5G46900 (Bifunctional inhibitor/lipid-transfer protein/seed storage 2S albumin superfamily protein)
- AT5G61520 (Major facilitator superfamily protein)
- AT5G64100 (Peroxidase superfamily protein)
- AT5G64120 (Peroxidase superfamily protein)
- ATBFRUCT1 (Glycosyl hydrolases family 32 protein)
- ATH1 (homeobox protein ATH1)
- ATLP-1 (Pathogenesis-related thaumatin superfamily protein)
- ATPMEPCRB (Plant invertase/pectin methylesterase inhibitor superfamily)
- BGAL3 (beta-galactosidase 3)
- BGAL9 (beta galactosidase 9)
- BGLU15 (beta glucosidase 15)
- C/VIF2 (cell wall / vacuolar inhibitor of fructosidase 2)
- CASP1 (Uncharacterized protein family (UPF0497))
- CER2 (HXXXD-type acyl-transferase family protein)
- COB (COBRA-like extracellular glycosyl-phosphatidyl inositol-anchored protein family)
- CYP708A3 (cytochrome P450, family 708, subfamily A, polypeptide 3)
- CYP710A2 (cytochrome P450, family 710, subfamily A, polypeptide 2)
- CYP79F1 (cytochrome p450 79f1)
- CYP79F2 (cytochrome P450, family 79, subfamily F, polypeptide 2)
- CYP81F4 (cytochrome P450, family 81, subfamily F, polypeptide 4)
- CYP83A1 (cytochrome P450, family 83, subfamily A, polypeptide 1)
- CYP86A2 (cytochrome P450, family 86, subfamily A, polypeptide 2)
- DWF1 (cell elongation protein / DWARF1 / DIMINUTO (DIM))
- ENODL2 (early nodulin-like protein 2)
- ERD3 (S-adenosyl-L-methionine-dependent methyltransferases superfamily protein)
- EXP3 (Barwin-like endoglucanases superfamily protein)
- FLA2 (FASCICLIN-like arabinogalactan 2)
- FLA8 (FASCICLIN-like arabinogalactan protein 8)
- GAMMA-TIP (gamma tonoplast intrinsic protein)
- GASA1 (GAST1 protein homolog 1)
- GER1 (GDP-4-keto-6-deoxymannose-3,5-epimerase-4-reductase 1)
- GER3 (germin 3)
- GLL22 (GDSL-like Lipase/Acylhydrolase superfamily protein)
- GPAT8 (glycerol-3-phosphate acyltransferase 8)
- GSL8 (glucan synthase-like 8)
- GTL1 (GT-2-like 1)
- HCHIB (basic chitinase)
- HHP3 (heptahelical protein 3)
- HMG1 (hydroxy methylglutaryl CoA reductase 1)
- KAI2 (alpha/beta-Hydrolases superfamily protein)
- KCO1 (Outward rectifying potassium channel protein)
- KCS12 (3-ketoacyl-CoA synthase 12)
- KCS6 (3-ketoacyl-CoA synthase 6)
- KCS8 (3-ketoacyl-CoA synthase 8)
- LP1 (lipid transfer protein 1)
- LTP (lipid transfer protein)
- LTP2 (lipid transfer protein 2)
- LTP5 (lipid transfer protein 5)
- OPT3 (oligopeptide transporter)
- OPT7 (oligopeptide transporter 7)
- OSM34 (osmotin 34)
- PDE340 (P-loop containing nucleoside triphosphate hydrolases superfamily protein)
- PG2 (polygalacturonase 2)
- PIP1;5 (plasma membrane intrinsic protein 1;5)
- PIP2A (plasma membrane intrinsic protein 2A)
- PLAT2 (Lipase/lipooxygenase, PLAT/LH2 family protein)
- PME3 (pectin methylesterase 3)
- PME44 (pectin methylesterase 44)
- PMEPCRA (methylesterase PCR A)
- PRP2 (proline-rich protein 2)
- PRP4 (proline-rich protein 4)
- PRXR1 (Peroxidase superfamily protein)
- PTR2 (peptide transporter 2)
- QUA3 (S-adenosyl-L-methionine-dependent methyltransferases superfamily protein)
- RD22 (BURP domain-containing protein)
- RNS2 (ribonuclease 2)
- scpl26 (serine carboxypeptidase-like 26)
- scpl29 (serine carboxypeptidase-like 29)
- SCPL49 (SERINE CARBOXYPEPTIDASE-LIKE 49)
- SHV3 (PLC-like phosphodiesterase family protein)
- SNG1 (sinapoylglucose 1)
- TIP2;2 (tonoplast intrinsic protein 2;2)
- TMT1 (tonoplast monosaccharide transporter1)
- TMT2 (tonoplast monosaccharide transporter2)
- UMAMIT13 (nodulin MtN21 /EamA-like transporter family protein)
- VHA-A2 (vacuolar proton ATPase A2)
- VSP1 (vegetative storage protein 1)
- VSP2 (vegetative storage protein 2)
- XTH31 (xyloglucan endo-transglycosylase-related 8)
- XTH6 (xyloglucan endotransglucosylase/hydrolase 6)
- XTH7 (xyloglucan endotransglucosylase/hydrolase 7)
- XYL1 (alpha-xylosidase 1)
- YAB3 (Plant-specific transcription factor YABBY family protein)
